C1c-C5a:*-*:C1a+C6a+O1a-C1a+C1c+O5a; C6a-C1c:O6a+*-*+S2a:C1c+O6a-C5a+O1a
KEGG reaction class RC03470 (atom-type changes at the reaction centre, the different atoms and the matched atoms)

[Substrate-product pairs]
- Lactate / Protein S-(1-hydroxy-2-oxopropyl)-L-cysteine

[Reactions]
- Protein S-(1-hydroxy-2-oxopropyl)-L-cysteine + H2O <=> [Protein]-L-cysteine + Lactate (R11564)
